# N-(fatty acyl)-L-alpha-amino acid

SwissLipids class SLM:000782317.
Parent class: N-acyl-L-alpha-amino acid
Formula: C3H2NO3R2
SMILES: [C@@H](C([O-])=O)(*)NC(=O)*
ChEBI: CHEBI:136716
Lipid structures in the class: 5